Gastrointestinal adverse events of immunotherapy
Gastrointestinal adverse events of immunotherapy. Giovanni Cappello, et al. BJR Open. 2021;3(1):20210027. PMC9185848, F1

Mechanism of action of ICIs. The binding of PD-1/PD-L1 and CTLA-4/B7 receptor inhibit T cells response; the binding of MHC-TA and TCR activate T cell response. A: cancer cells reduce T cells response by up-regulating inhibition signals throughout the binding PD-1/PD-L1 and CTLA-4/B7 receptor. B: vice versa, the binding of ICIs to CTLA-4, PD-1 or PD-L1 prevent the activation of the anticancer pathway, by stimulating T cell response throughout MHC-TA/TCR binding.APC: Antigen Presenting Cell; MHC: Major Histocompatibility Complex; TA: Tumor Antigen; TCR: T Cell Receptor.

Possible Homo sapiens genes, matched automatically to the figure's text: APC, PROC, CTLA4, TRBV20OR9-2, TRA, TRB, TRD, TRG, PDCD1, RPL17, CD274
